EC 1.2.1.88: L-glutamate gamma-semialdehyde dehydrogenase (BRENDA) (part 2 of 3)
Reaction: L-glutamate 5-semialdehyde + NAD+ + H2O = L-glutamate + NADH + H+

KM:
- 0.0095 mM for NADP+; Lysinibacillus sphaericus [Isobe 1987]
- 0.02 mM for NAD+ (isoform I); Nicotiana plumbaginifolia [Forlani 1997a]
- 0.022 mM for NAD+ (pH 7.5, 21°C); Escherichia coli [Moxley 2014]
- 0.0235 mM for NAD+ (overall reaction of bifunctional enzyme, pH 7.5, 21°C); Escherichia coli [Moxley 2014]
- 0.032 mM for Glutaric semialdehyde (pH 7.5, 30°C, recombinant mutant E205A); Zea mays [Korasick 2019]
- 0.037 mM for 1-pyrroline-5-carboxylate (pH 7.4, 50°C); Thermus thermophilus [Inagaki 2006]
- 0.043 mM for NAD+; Streptomyces coelicolor [Smith 1995]
- 0.053 mM for NAD+; Bos taurus [Strecker 1971]
- 0.062 mM for 1-pyrroline-5-carboxylate (with NADP+); Bos taurus [Strecker 1971]
- 0.071 mM for NAD+ (pH 7.4, 50°C); Thermus thermophilus [Inagaki 2006]
- 0.071 mM for NADP+ (pH 7.5, 30°C, recombinant mutant D226A); Zea mays [Korasick 2019]
- 0.082 mM for Glutaric semialdehyde (pH 7.5, 30°C, recombinant wild-type enzyme); Physcomitrium patens [Korasick 2019]
- 0.084 mM for Glutaric semialdehyde (pH 7.5, 30°C, recombinant wild-type enzyme); Zea mays [Korasick 2019]
- 0.09 mM for 1-pyrroline-5-carboxylate; Rattus norvegicus [Small 1990]
- 0.104 mM for 1-pyrroline-5-carboxylate (pH 7.5, 20°C); Saccharomyces cerevisiae [Pemberton 2014]
- 0.109 mM for 1-pyrroline-5-carboxylate; Streptomyces coelicolor [Smith 1995]
- 0.11 mM for NAD+; Solanum tuberosum [Forlani 1997b]
- 0.119 mM for NAD+ (pH 7.5, 30°C, recombinant mutant D226A); Zea mays [Korasick 2019]
- 0.12 mM for L-glutamate 5-semialdehyde (pH 7.5, 30°C, recombinant mutant E205A); Zea mays [Korasick 2019]
- 0.12 mM for NADP+; Bos taurus [Strecker 1971]
- 0.12 mM for NADP+ (pH 7.4, 50°C); Thermus thermophilus [Inagaki 2006]
- 0.133 mM for D-glucose (isoform A); Hyalomma dromedarii [Fahmy 1997]
- 0.17 mM for 1-pyrroline-5-carboxylate; Homo sapiens [Small 1990]
- 0.17 mM for L-glutamate 5-semialdehyde (pH 7.5, 30°C, recombinant mutant F505A); Zea mays [Korasick 2019]
- 0.173 mM for 2-aminoadipic semialdehyde (pH 7.5, 30°C, recombinant wild-type enzyme); Zea mays [Korasick 2019]
- 0.18 mM for 1-pyrroline-5-carboxylate; Rattus norvegicus [Herzfeld 1977]
- 0.185 mM for NAD+ (pH 7.5, 30°C, recombinant wild-type enzyme); Zea mays [Korasick 2019]
- 0.198 mM for L-glutamate 5-semialdehyde (pH 7.5, 30°C, recombinant wild-type enzyme); Zea mays [Korasick 2019]
- 0.2 mM for 1-pyrroline-5-carboxylate (isoform B, with NADP+); Hyalomma dromedarii [Fahmy 1997]
- 0.2 mM for indol-3-acetaldehyde (isoform A); Hyalomma dromedarii [Fahmy 1997]
- 0.211 mM for 2-aminoadipic semialdehyde (pH 7.5, 30°C, recombinant wild-type enzyme); Physcomitrium patens [Korasick 2019]
- 0.227 mM for Glutaric semialdehyde (pH 7.5, 30°C, recombinant mutant S331A); Zea mays [Korasick 2019]
- 0.227 mM for NAD+ (pH 7.5, 30°C, recombinant wild-type enzyme); Physcomitrium patens [Korasick 2019]
- 0.228 mM for L-glutamate 5-semialdehyde (pH 7.5, 30°C, recombinant wild-type enzyme); Physcomitrium patens [Korasick 2019]
- 0.25 mM for 4-methoxybenzaldehyde (isoform A); Hyalomma dromedarii [Fahmy 1997]
- 0.265 mM for 1-pyrroline-5-carboxylate (cosubstrate NADP+, pH 7.5, 35°C); Oryza sativa [Forlani 2015]
- 0.266 mM for L-glutamate 5-semialdehyde (pH 7.5, 30°C, recombinant mutant D226A); Zea mays [Korasick 2019]
- 0.27 mM for p-nitrobenzaldehyde (isoform A); Hyalomma dromedarii [Fahmy 1997]
- 0.29 mM for 1-pyrroline-5-carboxylate (with NAD+); Bos taurus [Strecker 1971]
- 0.3 mM for 1-pyrroline-5-carboxylate (isoform A, with NADP+); Hyalomma dromedarii [Fahmy 1997]
- 0.3 mM for 1-pyrroline-5-carboxylate (isoform B, with NAD+); Hyalomma dromedarii [Fahmy 1997]
- 0.33 mM for 1-pyrroline-5-carboxylate (isoform A, with NAD+); Hyalomma dromedarii [Fahmy 1997]
- 0.35 mM for 1-pyrroline-5-carboxylate; Saccharomyces sp. [Lundgren 1973]
- 0.358 mM for 1-pyrroline-5-carboxylate (cosubstrate NAD+, pH 7.5, 35°C); Oryza sativa [Forlani 2015]
- 0.379 mM for Glutaric semialdehyde (pH 7.5, 30°C, recombinant mutant F505A); Zea mays [Korasick 2019]
- 0.42 mM for 1-pyrroline-5-carboxylate (isoform I); Nicotiana plumbaginifolia [Forlani 1997a]
- 0.42 mM for 1-pyrroline-5-carboxylate (with NADP+); Lysinibacillus sphaericus [Isobe 1987]
- 0.442 mM for Glutaric semialdehyde (pH 7.5, 30°C, recombinant mutant K329A); Zea mays [Korasick 2019]
- 0.46 mM for 1-pyrroline-5-carboxylate; Solanum tuberosum [Forlani 1997b]
- 0.48 mM for Glutaric semialdehyde (pH 7.5, 30°C, recombinant mutant F202A); Zea mays [Korasick 2019]
- 0.5 mM for 3-Methoxybenzaldehyde (isoform A); Hyalomma dromedarii [Fahmy 1997]
- 0.5 mM for benzaldehyde (isoform A); Hyalomma dromedarii [Fahmy 1997]
- 0.62 mM for NAD+ (isoform A); Hyalomma dromedarii [Fahmy 1997]
- 0.62 mM for NAD+ (isoform II); Nicotiana plumbaginifolia [Forlani 1997a]
- 0.624 mM for L-glutamate 5-semialdehyde (pH 7.5, 30°C, recombinant mutant S331A); Zea mays [Korasick 2019]
- 0.644 mM for NAD+ (pH 7.5, 35°C); Oryza sativa [Forlani 2015]
- 0.662 mM for NADP+; Solanum tuberosum [Forlani 1997b]
- 0.75 mM for 1-pyrroline-5-carboxylate (with NAD+); Lysinibacillus sphaericus [Isobe 1987]
- 0.76 mM for formaldehyde (isoform A); Hyalomma dromedarii [Fahmy 1997]
- 0.958 mM for L-glutamate 5-semialdehyde (pH 7.5, 30°C, recombinant mutant K329A); Zea mays [Korasick 2019]
- 0.969 mM for L-glutamate 5-semialdehyde (pH 7.5, 30°C, recombinant mutant F202A); Zea mays [Korasick 2019]
- 1 mM for acetaldehyde (isoform A); Hyalomma dromedarii [Fahmy 1997]
- 1 mM for glyoxylic acid (isoform A); Hyalomma dromedarii [Fahmy 1997]
- 1 mM for NADP+ (isoform A); Hyalomma dromedarii [Fahmy 1997]
- 1.22 mM for 1-pyrroline-5-carboxylate (isoform II); Nicotiana plumbaginifolia [Forlani 1997a]
- 1.86 mM for D-glyceraldehyde 3-phosphate (pH 7.5, 30°C, recombinant wild-type enzyme); Zea mays [Korasick 2019]
- 103 mM for NAD+ (pH 7.2, 28°C); Trypanosoma cruzi [Mantilla 2015]
- 2 mM for 1-pyrroline-5-carboxylate (pH 7.5, 21°C); Escherichia coli [Moxley 2014]
- 2.3 mM for NAD+; Lysinibacillus sphaericus [Isobe 1987]
- 2.872 mM for NADP+ (pH 7.5, 30°C, recombinant wild-type enzyme); Zea mays [Korasick 2019]
- 3 mM for NADP+ (pH 7.2, 28°C); Trypanosoma cruzi [Mantilla 2015]
- 3.066 mM for NADP+ (pH 7.5, 30°C, recombinant wild-type enzyme); Physcomitrium patens [Korasick 2019]
- 4.695 mM for NAD+ (pH 7.5, 35°C); Oryza sativa [Forlani 2015]
- 97 mM for L-glutamate 5-semialdehyde (pH 7.2, 28°C); Trypanosoma cruzi [Mantilla 2015]

kcat:
- 0.005 s-1 for 2-aminoadipic semialdehyde (pH 7.5, 30°C, recombinant wild-type enzyme); Physcomitrium patens [Korasick 2019]
- 0.03 s-1 for L-glutamate 5-semialdehyde (pH 7.5, 30°C, recombinant mutant F505A); Zea mays [Korasick 2019]
- 0.04 s-1 for 2-aminoadipic semialdehyde (pH 7.5, 30°C, recombinant wild-type enzyme); Zea mays [Korasick 2019]
- 0.05 s-1 for NADP+ (pH 7.5, 30°C, recombinant wild-type enzyme); Physcomitrium patens [Korasick 2019]
- 0.15 s-1 for L-glutamate 5-semialdehyde (pH 7.5, 30°C, recombinant mutant F202A); Zea mays [Korasick 2019]
- 0.17 s-1 for NAD+ (pH 7.5, 30°C, recombinant wild-type enzyme); Physcomitrium patens [Korasick 2019]
- 0.21 s-1 for Glutaric semialdehyde (pH 7.5, 30°C, recombinant mutant F202A); Zea mays [Korasick 2019]
- 0.21 s-1 for L-glutamate 5-semialdehyde (pH 7.5, 30°C, recombinant mutant E205A); Zea mays [Korasick 2019]
- 0.26 s-1 for L-glutamate 5-semialdehyde (pH 7.5, 30°C, recombinant mutant K329A); Zea mays [Korasick 2019]
- 0.3 s-1 for Glutaric semialdehyde (pH 7.5, 30°C, recombinant wild-type enzyme); Physcomitrium patens [Korasick 2019]
- 0.31 s-1 for Glutaric semialdehyde (pH 7.5, 30°C, recombinant mutant K329A); Zea mays [Korasick 2019]
- 0.4 s-1 for D-glyceraldehyde 3-phosphate (pH 7.5, 30°C, recombinant wild-type enzyme); Zea mays [Korasick 2019]
- 0.42 s-1 for NADP+ (pH 7.4, 50°C); Thermus thermophilus [Inagaki 2006]
- 0.44 s-1 for L-glutamate 5-semialdehyde (pH 7.5, 30°C, recombinant wild-type enzyme); Physcomitrium patens [Korasick 2019]
- 0.52 s-1 for Glutaric semialdehyde (pH 7.5, 30°C, recombinant mutant F505A); Zea mays [Korasick 2019]
- 0.53 s-1 for Glutaric semialdehyde (pH 7.5, 30°C, recombinant mutant E205A); Zea mays [Korasick 2019]
- 0.8 s-1 for NADP+ (pH 7.5, 30°C, recombinant wild-type enzyme); Zea mays [Korasick 2019]
- 0.89 s-1 for Glutaric semialdehyde (pH 7.5, 30°C, recombinant mutant S331A); Zea mays [Korasick 2019]
- 1.2 s-1 for NADP+ (pH 7.2, 28°C); Trypanosoma cruzi [Mantilla 2015]
- 1.5 s-1 for 1-pyrroline-5-carboxylate (pH 7.5, 20°C); Saccharomyces cerevisiae [Pemberton 2014]
- 1.5 s-1 for NADP+ (pH 7.5, 30°C, recombinant mutant D226A); Zea mays [Korasick 2019]
- 1.6 s-1 for 1-pyrroline-5-carboxylate (pH 7.4, 50°C); Thermus thermophilus [Inagaki 2006]
- 1.6 s-1 for NAD+ (pH 7.4, 50°C); Thermus thermophilus [Inagaki 2006]
- 1.7 s-1 for NAD+ (pH 7.5, 30°C, recombinant mutant D226A); Zea mays [Korasick 2019]
- 1.83 s-1 for L-glutamate 5-semialdehyde (pH 7.5, 30°C, recombinant mutant S331A); Zea mays [Korasick 2019]
- 1.9 s-1 for Glutaric semialdehyde (pH 7.5, 30°C, recombinant wild-type enzyme); Zea mays [Korasick 2019]
- 12 s-1 for NAD+ (pH 7.5, 35°C); Oryza sativa [Forlani 2015]
- 25 s-1 for 1-pyrroline-5-carboxylate; Streptomyces coelicolor [Smith 1995]
- 3 s-1 for NADP+ (pH 7.5, 35°C); Oryza sativa [Forlani 2015]
- 3.1 s-1 for NAD+ (pH 7.5, 30°C, recombinant wild-type enzyme); Zea mays [Korasick 2019]
- 3.6 s-1 for L-glutamate 5-semialdehyde (pH 7.5, 30°C, recombinant mutant D226A); Zea mays [Korasick 2019]
- 5.16 s-1 for 1-pyrroline-5-carboxylate (pH 7.5, 21°C); Escherichia coli [Moxley 2014]
- 6.8 s-1 for L-glutamate 5-semialdehyde (pH 7.5, 30°C, recombinant wild-type enzyme); Zea mays [Korasick 2019]
- 7 s-1 for L-glutamate 5-semialdehyde (pH 7.2, 28°C); Trypanosoma cruzi [Mantilla 2015]
- 7.5 s-1 for NAD+ (pH 7.2, 28°C); Trypanosoma cruzi [Mantilla 2015]

kcat/KM:
- 0.016 mM-1 s-1 for NADP+ (pH 7.5, 30°C, recombinant wild-type enzyme); Physcomitrium patens [Korasick 2019]
- 0.024 mM-1 s-1 for 2-aminoadipic semialdehyde (pH 7.5, 30°C, recombinant wild-type enzyme); Physcomitrium patens [Korasick 2019]
- 0.072 mM-1 s-1 for L-glutamate 5-semialdehyde (pH 7.2, 28°C); Trypanosoma cruzi [Mantilla 2015]
- 0.0723 mM-1 s-1 for NAD+ (pH 7.2, 28°C); Trypanosoma cruzi [Mantilla 2015]
- 0.155 mM-1 s-1 for L-glutamate 5-semialdehyde (pH 7.5, 30°C, recombinant mutant F202A); Zea mays [Korasick 2019]
- 0.18 mM-1 s-1 for L-glutamate 5-semialdehyde (pH 7.5, 30°C, recombinant mutant F505A); Zea mays [Korasick 2019]
- 0.22 mM-1 s-1 for D-glyceraldehyde 3-phosphate (pH 7.5, 30°C, recombinant wild-type enzyme); Zea mays [Korasick 2019]
- 0.23 mM-1 s-1 for 2-aminoadipic semialdehyde (pH 7.5, 30°C, recombinant wild-type enzyme); Zea mays [Korasick 2019]
- 0.27 mM-1 s-1 for L-glutamate 5-semialdehyde (pH 7.5, 30°C, recombinant mutant K329A); Zea mays [Korasick 2019]
- 0.28 mM-1 s-1 for NADP+ (pH 7.5, 30°C, recombinant wild-type enzyme); Zea mays [Korasick 2019]
- 0.342 mM-1 s-1 for NADP+ (pH 7.2, 28°C); Trypanosoma cruzi [Mantilla 2015]
- 0.75 mM-1 s-1 for NAD+ (pH 7.5, 30°C, recombinant wild-type enzyme); Physcomitrium patens [Korasick 2019]
- 1.75 mM-1 s-1 for L-glutamate 5-semialdehyde (pH 7.5, 30°C, recombinant mutant E205A); Zea mays [Korasick 2019]
- 1.93 mM-1 s-1 for L-glutamate 5-semialdehyde (pH 7.5, 30°C, recombinant wild-type enzyme); Physcomitrium patens [Korasick 2019]
- 13.53 mM-1 s-1 for L-glutamate 5-semialdehyde (pH 7.5, 30°C, recombinant mutant D226A); Zea mays [Korasick 2019]
- 14 mM-1 s-1 for 1-pyrroline-5-carboxylate (pH 7.5, 20°C); Saccharomyces cerevisiae [Pemberton 2014]
- 14.29 mM-1 s-1 for NAD+ (pH 7.5, 30°C, recombinant mutant D226A); Zea mays [Korasick 2019]
- 16.76 mM-1 s-1 for NAD+ (pH 7.5, 30°C, recombinant wild-type enzyme); Zea mays [Korasick 2019]
- 2.93 mM-1 s-1 for L-glutamate 5-semialdehyde (pH 7.5, 30°C, recombinant mutant S331A); Zea mays [Korasick 2019]
- 21.13 mM-1 s-1 for NADP+ (pH 7.5, 30°C, recombinant mutant D226A); Zea mays [Korasick 2019]
- 235 mM-1 s-1 for NAD+ (pH 7.5, 21°C); Escherichia coli [Moxley 2014]
- 31 mM-1 s-1 for NAD+ (overall reaction of bifunctional enzyme, pH 7.5, 21°C); Escherichia coli [Moxley 2014]
- 34.34 mM-1 s-1 for L-glutamate 5-semialdehyde (pH 7.5, 30°C, recombinant wild-type enzyme); Zea mays [Korasick 2019]

Specific activity:
- activity depends on the nitrogen source for cell growth; Saccharomyces cerevisiae [Brandriss 1980]
- assay method development; Rattus norvegicus [Small 1987]
- 0.006 µmol/min/mg (enzyme from cerebellum); Rattus norvegicus [Thompson 1985]
- 0.0125 µmol/min/mg; Agaricus bisporus [Schaap 1997]
- 0.07 µmol/min/mg (isoform II); Nicotiana plumbaginifolia [Forlani 1997a]
- 0.074 µmol/min/mg (isoform I); Nicotiana plumbaginifolia [Forlani 1997a]
- 0.124 µmol/min/mg (wild-type); Saccharomyces cerevisiae [Brandriss 1980]
- 0.151 µmol/min/mg (embryo, 24 days after oviposition); Hyalomma dromedarii [Fahmy 1997]
- 0.19 µmol/min/mg (mitochondrial fraction, with cofactor NADP+); Rattus norvegicus [Haslett 2004]
- 0.223 µmol/min/mg (larvae); Hyalomma dromedarii [Fahmy 1997]
- 0.3 µmol/min/mg (mitochondrial fraction, with cofactor NAD+); Rattus norvegicus [Haslett 2004]
- 0.55 µmol/min/mg; Bos taurus [Strecker 1971]
- 104 µmol/min/mg; Salmonella enterica subsp. enterica serovar Typhimurium [Menzel 1981b]
- 2.6 µmol/min/mg (strain ATCC 21365); Geobacillus stearothermophilus [Isobe 1987]
- 2.6 µmol/min/mg (strain ATCC 39492); Geobacillus thermodenitrificans [Isobe 1987]
- 2.7 µmol/min/mg; [Bacillus] caldotenax [Isobe 1987]
- 22 µmol/min/mg; Streptomyces coelicolor [Smith 1995]
- 27.1 µmol/min/mg; Rattus norvegicus [Small 1990]
- 3.3 µmol/min/mg (strain DSM 465); Geobacillus thermodenitrificans [Isobe 1987]
- 34.1 µmol/min/mg; Lysinibacillus sphaericus [Isobe 1987]
- 44.15 µmol/min/mg; Solanum tuberosum [Forlani 1997b]
- 7.1 µmol/min/mg (strain ATCC 8005); Geobacillus stearothermophilus [Isobe 1987]
- 8 µmol/min/mg (strain IFO 12983); Geobacillus stearothermophilus [Isobe 1987]
- 9.75 µmol/min/mg (purified enzyme); Hyalomma dromedarii [Fahmy 1997]

Function:
- enzyme structure comparisons; Zea mays [Korasick 2019]
- evolution (plant GSALDHs of the ALDH12 family share very low sequence identity with bacterial, fungal, and animal GSALDHs (classified as ALDH4), which are the closest related ALDH superfamily members. Nearly all key residues involved in the recognition of GSAL are identical to those in ALDH4, indicating a close functional relationship with ALDH4. Phylogenetic analysis of the ALDH4 and ALDH12 families suggests that the transition from ALDH4 to ALDH12 occurred during the evolution of the endosymbiotic plant ancestor, prior to the evolution of green algae and land plants); Physcomitrium patens, Zea mays [Korasick 2019]
- physiological function (ALDH12 encodes an NAD+-dependent glutamate gamma-semialdehyde dehydrogenase (GSALDH), which irreversibly converts glutamate gamma -semialdehyde (GSAL), a mitochondrial intermediate of the proline and arginine catabolism, to glutamate); Physcomitrium patens, Zea mays [Korasick 2019]
- physiological function (P5CDH mutants activate pro dehydrogenase as wild type plants. They achieve maximum oxidative burst and cell death levels producing normal hypersensitive response lesions, but evidence premature defense activation. The absence of P5CDH does not reduce reactive oxygen species, cell death, or pathogen resistance); Arabidopsis thaliana [Monteoliva 2014]
- physiological function (an Escherichia coli DH5alpha transformant with the P5CDH gene secretes organic acid in medium with TCP as the sole source of phosphate. Acetic acid and alpha-ketoglutarate are secreted in 4 and 24 h, respectively. The recombinant expression decreases the pH of the medium from 6.6 to 3.5 and releases soluble phosphate at 0.172 mg/ml in 28 h); Penicillium oxalicum [Gong 2014]
- physiological function (deletion of delta1-pyrroline-5-carboxylate dehydrogenase gene ycgN increases poly-gamma glutamic acid yield to 13.91 g/l, 85.22% higher than that of the wild type. Deletion of proline dehydrogenase gene ycgM has no effect on poly-gamma glutamic acid synthesis. A 2.92fold higher delta1-pyrroline-5-carboxylate content (19.24 micromol per g dry cell weight) is detected in the ycgN deficient strain. The ROS level of of the deletion strain is increased by 1.18fold, and addition of N-acetylcysteine (antioxidant) decreases its ROS level); Bacillus licheniformis [Li 2018]
- physiological function (gene is able to complement a yeast strain deficient in PUT2 activity); Trypanosoma cruzi [Mantilla 2015]
- physiological function (one of three key regulatory enzyme of intestinal citrulline synthesis); Mammalia [Wu 2009]

Expression:
- down-regulated (ALDH12 expression in maize is downregulated in response to salt and drought stresses, possibly to maintain proline levels. Maize seedlings are also exposed to exogenous proline and arginine, and although ZmALDH12 transcript levels in roots do not significantly differ, ZmALDH12 levels in maize leaves are significantly altered: transcript levels are 5fold higher in response to arginine, but nearly 100fold lower in response to proline. This result may indicate an increased contribution of arginine catabolism to cellular glutamate in leaves. Addition of exogenous glutamate results in decreased ZmALDH12 expression in the shoot and increased expression in roots); Zea mays [Korasick 2019]
- down-regulated (ALDH12 expression in moss is downregulated in response to salt and drought stresses, possibly to maintain proline levels, with 200 mM NaCl or 400 mM sorbitol, PpALDH12 transcript levels are reduced); Physcomitrium patens [Korasick 2019]
- up-regulated (6fold upregulation during the infective stages of the parasite); Trypanosoma cruzi [Mantilla 2015]
- up-regulated (although ZmALDH12 transcript levels in roots do not significantly differ, ZmALDH12 levels in maize leaves are significantly altered: transcript levels are 5fold higher in response to arginine, but nearly 100fold lower in response to proline. This result may indicate an increased contribution of arginine catabolism to cellular glutamate in leaves. Addition of exogenous glutamate results in decreased ZmALDH12 expression in the shoot and increased expression in roots); Zea mays [Korasick 2019]

Localisation:
- cytosol; Rattus norvegicus, Agaricus bisporus [Brunner 1969, Schaap 1997]
- membrane; Salmonella enterica subsp. enterica serovar Typhimurium, Trypanosoma cruzi [Menzel 1981a, Mantilla 2015]
- mitochondrion; Rattus norvegicus, Oryza sativa, Arabidopsis thaliana, Trypanosoma cruzi, Physcomitrium patens, Zea mays [Small 1987, Gao 2009, Miller 2009, Mantilla 2015, Korasick 2019]
- mitochondrion (exclusively); Rattus norvegicus [Haslett 2004]
- mitochondrion (matrix); Homo sapiens, Rattus norvegicus, Hordeum vulgare subsp. vulgare, Pisum sativum, Zea mays, Ricinus communis, Cucurbita maxima, Bos taurus [Small 1990, Boggess 1975, Stewart 1974, Lundgren 1972, Brunner 1969]

Source tissue:
- analysis of spatial and temporal expression of ALDH12 in maize seedlings and full-grown plant leaves; Zea mays [Korasick 2019]
- distribution in rat tissues; Rattus norvegicus [Herzfeld 1977]
- other cell types express long-form; Mammalia [Wu 2009]
- brain (highest activity in cerebellum, distribution in various brain regions); Rattus norvegicus [Thompson 1985]
- bud (highest activity); Solanum tuberosum [Forlani 2000]
- cell culture; Nicotiana plumbaginifolia, Solanum tuberosum [Forlani 1997a, Forlani 2000, Forlani 1997b]
- cotyledon; Ricinus communis [Stewart 1974]
- embryo; Hyalomma dromedarii [Fahmy 1997]
- endosperm; Cucurbita maxima [Stewart 1974]
- fruit body (not in mycelium or gill); Agaricus bisporus [Schaap 1997]
- kidney; Rattus norvegicus, Bos taurus [Herzfeld 1977, Lundgren 1972]
- larva; Hyalomma dromedarii [Fahmy 1997]
- leaf; Solanum tuberosum, Oryza sativa, Zea mays [Forlani 2000, Gao 2009, Korasick 2019]
- liver; Homo sapiens, Rattus norvegicus, Bos taurus [Small 1990, Small 1987, Herzfeld 1977, Strecker 1971, Brunner 1969, Adams 1960, Strecker 1960, Haslett 2004]
- root; Pisum sativum, Zea mays, Solanum tuberosum [Stewart 1974, Forlani 2000, Korasick 2019]
- seedling; Pisum sativum, Zea mays, Ricinus communis, Cucurbita maxima [Stewart 1974, Korasick 2019]
- shoot; Solanum tuberosum, Zea mays [Forlani 2000, Korasick 2019]
- shoot (etiolated); Hordeum vulgare subsp. vulgare, Pisum sativum, Zea mays [Boggess 1975, Stewart 1974]
- shoot apex; Solanum tuberosum [Forlani 2000]
- small intestine (short isoform); Mammalia [Wu 2009]
- stem; Solanum tuberosum [Forlani 2000]
- tuber; Solanum tuberosum [Forlani 2000]

Variants:
- impairment of pyrroline-5-carboxylate oxidation in the p5cdh mutant does not change the cellular Pro to P5C ratio under ambient and osmotic stress conditions. Lack of P5CDH activity leads to higher ROS production under dark and light conditions in the presence of Pro excess, as well as renders plants hypersensitive to heat stress; Arabidopsis thaliana [Miller 2009]
- mutant strain MB2281-10C with deficiency in enzyme; Saccharomyces cerevisiae [Brandriss 1980]
- C330A (site-directed mutagenesis, inactive mutant); Zea mays [Korasick 2019]
- D226A (site-directed mutagenesis, the mutant shows altered kinetics compared to wild-type enzyme); Zea mays [Korasick 2019]
- E205A (site-directed mutagenesis, the mutant shows reduced activity compared to wild-type enzyme); Zea mays [Korasick 2019]
- E314A (inactive. The conserved Glu447 residue has significantly shifted in the mutant, causing NAD+ to be displaced); Homo sapiens [Ion 2016]
- F202A (site-directed mutagenesis, the mutant shows reduced activity compared to wild-type enzyme); Zea mays [Korasick 2019]
- F505A (site-directed mutagenesis, the mutant shows reduced activity compared to wild-type enzyme); Zea mays [Korasick 2019]
- K104A (mutation in alpha3 helix which participates in the dimer-dimer interaces. Catalytic efficiency similar to wild-type, mutant forms a hexamer); Thermus thermophilus [Luo 2013]
- K329A (site-directed mutagenesis, the mutant shows reduced activity compared to wild-type enzyme); Zea mays [Korasick 2019]
- P86S/V88M/A127T/V468I/V532I (the maize cultivar Cellux cDNA sequence differs in 15 bases leading to five amino acid substitutions compared to the sequenced B73 cultivar, UniProt ID A0A2H4PMI3); Zea mays [Korasick 2019]
- R100A (mutation in alpha3 helix which participates in the dimer-dimer interaces. Catalytic efficiency similar to wild-type, contrary to wild-type, the mutant forms a dimer); Thermus thermophilus [Luo 2013]
- R100A/K104A/R111A (mutation in alpha3 helix which participates in the dimer-dimer interaces. Catalytic efficiency similar to wild-type, contrary to wild-type, the mutant forms a dimer); Thermus thermophilus [Luo 2013]
- R102A (mutation in alpha3 helix which participates in the dimer-dimer interaces. Catalytic efficiency similar to wild-type, contrary to wild-type, the mutant forms a dimer); Deinococcus radiodurans [Luo 2013]
- R111A (mutation in alpha3 helix which participates in the dimer-dimer interaces. Catalytic efficiency similar to wild-type, mutant forms a hexamer); Thermus thermophilus [Luo 2013]
- R153A (mutation in alpha3 helix which participates in the dimer-dimer interaces. Catalytic efficiency similar to wild-type, mutant forms a hexamer); Thermus thermophilus [Luo 2013]
- S331A (site-directed mutagenesis, the mutant shows reduced activity compared to wild-type enzyme); Zea mays [Korasick 2019]
- S352A (catalytic site including the oxoanion hole and residue Cys348 remain unchanged in the mutant, and the coenzyme maintains its binding position); Homo sapiens [Ion 2016]
- S352L (inactive. The conserved Glu447 residue has significantly shifted in the mutant, causing NAD+ to be displaced); Homo sapiens [Ion 2016]
- W193A (mutation disrupts hexamer formation, mutant forms a dimer); Saccharomyces cerevisiae [Pemberton 2014]

References:
[Small 1990] Small, W.C.; Jones, M.E. Pyrroline 5-carboxylate dehydrogenase of the mitochondrial matrix of rat liver. Purification, physical and kinetic characteristics (1990), J. Biol. Chem., 265, 18668-18672.
[Isobe 1987] Isobe, K.; Matsuzawa, T.; Soda, K. Crystallization and characterization of 1-pyrroline-5-carboxylate dehydrogenase from Bacillus sphaericus (1987), Agric. Biol. Chem., 51, 1947-1953.
[Small 1987] Small, C.; Jones, M.E. A specific radiochemical assay for pyrroline-5-carboxylate dehydrogenase (1987), Anal. Biochem., 161, 380-386.
[Thompson 1985] Thompson, S.G.; Wong, P.T.H.; Leong, S.F.; McGeer, E.G. Regional distribution in rat brain of 1-pyrroline-5-carboxylate dehydrogenase and its localization to specific glial cells (1985), J. Neurochem., 45, 1791-1796.
[Menzel 1981a] Menzel, R.; Roth, J. Enzymatic properties of the purified putA protein from Salmonella typhimurium (1981), J. Biol. Chem., 256, 9762-9766.
[Menzel 1981b] Menzel, R.; Roth, J. Purification of the putA gene product. A bifunctional membrane-bound protein from Salmonella typhimurium responsible for the two-step oxidation of proline to glutamate (1981), J. Biol. Chem., 256, 9755-9761.
[Brandriss 1980] Brandriss, M.C.; Magasanik, B. Proline: an essential intermediate in arginine degradation in Saccharomyces cerevisiae (1980), J. Bacteriol., 143, 1403-1410.
[Herzfeld 1977] Herzfeld, A.; Mezl, V.A.; Knox, W.E. Enzymes metabolizing delta1-pyrroline-5-carboxylate in rat tissues (1977), Biochem. J., 166, 95-103.
[Boggess 1975] Boggess, S.F.; Paleg, L.G.; Aspinall, D. DELTA1-pyrroline-5-carboxylic acid dehydrogenase in barley, a proline-accumulating species (1975), Plant Physiol., 56, 259-262.
[Stewart 1974] Stewart, C.R.; Lai, E.Y. DELTA1-pyrroline-5-carboxylic acid dehydrogenase in mitochondrial preparations from plant seedlings (1974), Plant Sci. Lett., 3, 173-181.
[Lundgren 1973] Lundgren, D.W.; Ogur, M. Inhibition of yeast 1 -pyrroline-5-carboxylate dehydrogenase by common amino acids and the regulation of proline catabolism (1973), Biochim. Biophys. Acta, 297, 246-257.
[Lundgren 1972] Lundgren, D.; Ogur, M. Amino acid inhibition of a 1 -pyrroline-5-carboxylate dehydrogenase preparation from beef kidney mitochondria (1972), Biochem. Biophys. Res. Commun., 49, 147-149.
[Strecker 1971] Strecker, H.J. DELTA1-pyrroline-5-carboxylate dehydrogenase (ox liver) (oxidation of DELTA1-pyrroline-5-carboxylate to glutamate) (1971), Methods Enzymol., 17B, 262-265.
[Brunner 1969] Brunner, G.; Neupert, W. Localisation of proline oxidase and DELTA1-pyrroline-5-carboxylic acid dehydrogenase in rat liver (1969), FEBS Lett., 3, 283-286.
[Adams 1960] Adams, E.; Goldstone, A. Hydroxyproline metabolism. IV. Enzymatic synthesis of gamma-hydroxyglutamate from DELTA1-pyrroline-3-hydroxy-5-carboxylate (1960), J. Biol. Chem., 235, 3504-3512.
[Strecker 1960] Strecker, H.J. The interconversion of glutamic acid and proline (1960), J. Biol. Chem., 235, 3218-3223.
[Schaap 1997] Schaap, P.J.; Muller, Y.; Sonnenberg, A.S.; van Griensven, L.J.; Visser, J. The Agaricus bisporus pruA gene encodes a cytosolic delta 1-pyrroline-5-carboxylate dehydrogenase which is expressed in fruit bodies but not in gill tissue (1997), Appl. Environ. Microbiol., 63, 57-62.
[Smith 1995] Smith, D.D.S.; Wood, N.J.; Hodgson, D.A. Interaction between primary and secondary metabolism in Streptomyces coelicolor A3(2): role of pyrroline-5-carboxylate dehydrogenase (1995), Microbiology, 141, 1739-1744.
[Forlani 1997a] Forlani, G.; Scainelli, D.; Nielsen, E. Two DELTA1-pyrroline-5-carboxylate dehydrogenase isoforms are expressed in cultured Nicotiana plumbaginifolia cells and are differentially modulated during the culture growth cycle (1997), Planta, 202, 242-248.
[Forlani 2000] Forlani, G.; Mangiagalli, A.; Pinter, C.; Nielsen, E. Expression of DELTA1-pyrroline-5-carboxylate dehydrogenase and proline/arginine homeostasis in Solanum tuberosum (2000), Physiol. Plant., 110, 22-27.
[Forlani 1997b] Forlani, G.; Scainelli, D.; Nielsen, E. DELTA1-Pyrroline-5-carboxylate dehydrogenase from cultured cells of potato. Purification and properties (1997), Plant Physiol., 113, 1413-1418.
[Fahmy 1997] Fahmy, A.S.; Mohamed, S.A.; Girgis, R.B.; Abdel-Ghaffar, F.A. Enzymes of DELTA1-pyrroline-5-carboxylate metabolism in the camel tick Hyalomma dromedarii during embryogenesis. Purification and characterization of DELTA1-pyrroline-5-carboxylate dehydrogenases (1997), Comp. Biochem. Physiol. B, 118, 229-237.
[Haslett 2004] Haslett, M.R.; Pink, D.; Walters, B.; Brosnan, M.E. Assay and subcellular localization of pyrroline-5-carboxylate dehydrogenase in rat liver (2004), Biochim. Biophys. Acta, 1675, 81-86.
[Inagaki 2006] Inagaki, E.; Ohshima, N.; Takahashi, H.; Kuroishi, C.; Yokoyama, S.; Tahirov, T.H. Crystal structure of Thermus thermophilus DELTA1-pyrroline-5-carboxylate dehydrogenase (2006), J. Mol. Biol., 362, 490-501.
[Gao 2009] Gao, C.; Han, B. Evolutionary and expression study of the aldehyde dehydrogenase (ALDH) gene superfamily in rice (Oryza sativa) (2009), Gene, 431, 86-94.
[Miller 2009] Miller, G.; Honig, A.; Stein, H.; Suzuki, N.; Mittler, R.; Zilberstein, A. Unraveling delta1-pyrroline-5-carboxylate-proline cycle in plants by uncoupled expression of proline oxidation enzymes (2009), J. Biol. Chem., 284, 26482-26492.
[Wu 2009] Wu, G.; Bazer, F.W.; Davis, T.A.; Kim, S.W.; Li, P.; Marc Rhoads, J.; Carey Satterfield, M.; Smith, S.B.; Spencer, T.E.; Yin, Y. Arginine metabolism and nutrition in growth, health and disease (2009), Amino Acids, 37, 153-168.
[Pemberton 2014] Pemberton, T.A.; Srivastava, D.; Sanyal, N.; Henzl, M.T.; Becker, D.F.; Tanner, J.J. Structural studies of yeast delta(1)-pyrroline-5-carboxylate dehydrogenase (ALDH4A1): active site flexibility and oligomeric state (2014), Biochemistry, 53, 1350-1359.
[Monteoliva 2014] Monteoliva, M.I.; Rizzi, Y.S.; Cecchini, N.M.; Hajirezaei, M.R.; Alvarez, M.E. Context of action of proline dehydrogenase (ProDH) in the hypersensitive response of Arabidopsis (2014), BMC Plant Biol., 14, 21.
[Ion 2016] Ion, B.; Aboelnga, M.; Gauld, J. Insights from molecular dynamics on substrate binding and effects of active site mutations in delta1-pyrroline-5-carboxylate dehydrogenase (2016), Can. J. Chem., 94, 1151-1162.
[Gong 2014] Gong, M.; Tang, C.; Zhu, C. Cloning and expression of delta-1-pyrroline-5-carboxylate dehydrogenase in Escherichia coli DH5alpha improves phosphate solubilization (2014), Can. J. Microbiol., 60, 761-765.
[Forlani 2015] Forlani, G.; Bertazzini, M.; Zarattini, M.; Funck, D. Functional characterization and expression analysis of rice delta(1)-pyrroline-5-carboxylate dehydrogenase provide new insight into the regulation of proline and arginine catabolism (2015), Front. Plant Sci., 6, 591.
[Moxley 2014] Moxley, M.A.; Sanyal, N.; Krishnan, N.; Tanner, J.J.; Becker, D.F. Evidence for hysteretic substrate channeling in the proline dehydrogenase and delta1-pyrroline-5-carboxylate dehydrogenase coupled reaction of proline utilization A (PutA) (2014), J. Biol. Chem., 289, 3639-3651.
[Mantilla 2015] Mantilla, B.S.; Paes, L.S.; Pral, E.M.; Martil, D.E.; Thiemann, O.H.; Fernandez-Silva, P.; Bastos, E.L.; Silber, A.M. Role of delta1-pyrroline-5-carboxylate dehydrogenase supports mitochondrial metabolism and host-cell invasion of Trypanosoma cruzi (2015), J. Biol. Chem., 290, 7767-7790.
[Luo 2013] Luo, M.; Singh, R.K.; Tanner, J.J. Structural determinants of oligomerization of delta(1)-pyrroline-5-carboxylate dehydrogenase: identification of a hexamerization hot spot (2013), J. Mol. Biol., 425, 3106-3120.
[Li 2018] Li, B.; Cai, D.; Hu, S.; Zhu, A.; He, Z.; Chen, S. Enhanced synthesis of poly gamma glutamic acid by increasing the intracellular reactive oxygen species in the Bacillus licheniformis delta1-pyrroline-5-carboxylate dehydrogenase gene ycgN-deficient strain (2018), Appl. Microbiol. Biotechnol., 102, 10127-10137 .
[Korasick 2019] Korasick, D.A.; Koncitikova, R.; Kopecna, M.; Hajkova, E.; Vigouroux, A.; Morera, S.; Becker, D.F.; Sebela, M.; Tanner, J.J.; Kopecny, D. Structural and biochemical characterization of aldehyde dehydrogenase 12, the last enzyme of proline catabolism in plants (2019), J. Mol. Biol., 431, 576-592 .